Reaction: 1,2-Diacyl-sn-glycerol(14:0/20:5(5Z,8Z,11Z,14Z,17Z)) (MNXM1091508) + Phosphatidylethanolamine(20:5(5Z,8Z,11Z,14Z,17Z)/16:0) (MNXM1093900) = 1-20:5(5Z,8Z,11Z,14Z,17Z)-2-lysophosphatidylethanolamine (MNXM1091657) + Triacylglycerol (14:0/20:5(5Z,8Z,11Z,14Z,17Z)/16:0) (MNXM1094163)
Not balanced or not checked.

The same reaction in each source database:
- BiGG: 1-20:5(5Z,8Z,11Z,14Z,17Z)-2-lysophosphatidylethanolamine + Triacylglycerol (14:0/20:5(5Z,8Z,11Z,14Z,17Z)/16:0) = 1,2-Diacyl-sn-glycerol(14:0/20:5(5Z,8Z,11Z,14Z,17Z)) + Phosphatidylethanolamine(20:5(5Z,8Z,11Z,14Z,17Z)/16:0)

Names: Phospholipid: diacylglycerol acyltransferase (14:0/20:5(5Z,8Z,11Z,14Z,17Z)/16:0)

Source identifiers: BiGG PLDAGAT_MYRS_EPA_PALM_PE_14_c
MetaNetX MNXR161720
